unsaturated, even numbered fatty acid β-oxidation

Organism: Arabidopsis thaliana
Source: AraCyc 15.0

Identifier: PWY-5138
Synonyms: fatty acid β-oxidation IV (unsaturated, even number)
Pathway class: Fatty Acid Degradation
Evidence: experimental
References: PMID 1879422, 11080293, 11755682, 3369860, 3369861, 2013292, 1108029

Summary:
In plants, degradation of fatty acids having cis-double bonds on even-numbered carbons such as linoleic acid and linolenic acid, the two prevalent fatty acids in lipid storage tissues, proceeds via two alternative routes. Fatty acids first enter the core beta-oxidation pathway (fatty acid β-oxidation II (peroxisome)). The intermediate 2,4-dienoyl-CoA may then enter the so called reductase/isomerase pathway which involves 2,4-dienoyl-CoA reductase and δ3-δ2-enoyl-CoA isomerase, and converts the dienoyl-CoA to trans-2-enoyl-CoA. Trans-2-enoyl-CoA returns to the core beta-oxidation pathway for further degradation. Alternatively, dienoyl-CoA is converted to cis-2-enoyl-CoA through one more cycle of core beta-oxidation pathway. Cis-2-enoyl-CoA cannot be completely degraded via the core beta-oxidation pathway since hydratation of cis-2-enoyl-CoA yields D-3-hydroxyacyl-CoA which is not a substrate for 3-hydroxylacyl-CoA dehydrogenase. Cis-2-enoyl-CoA needs enter the so called epimerase pathway which involves converting D-3-hydroxyacyl-CoA to L-3-hydroxyacyl-CoA by 3-hydroxylacyl-CoA epimerase or by two stereo-specific enoyl-CoA hydratases. L-3-hydroxyacyl-CoA then returns to the core beta-oxidation pathway [PMID 11755682]. Studies in cucumber cotyledon suggested the epimerase pathway is much more effective than the reductase/isomerase pathway[PMID 1879422]. Whereas, studies in Aarbidopsis indicated both pathways contribute significantly to fatty acid degradation[PMID 11080293]. The delta-3, delta2-enoyl-CoA isomerase and 3-hydroxylacyl-CoA epimerase activities, together with two enzyme activities also found in the core beta-oxidation pathway, namely 2-enoyl-CoA hydratase I (L-3-hydroxyacyl-CoA hydro-lyase) and L-3-hydroxyacyl-CoA dehydrogenase, are attributed to a single multifunctional protein (MFP, see the experimentally characterized MFPs in the corresponding MetaCyc pathway).

Steps:
1. a (3R)-3-hydroxyacyl-CoA => a (3S)-3-hydroxyacyl-CoA (EC 5.1.2.3; OHBUTYRYL-COA-EPIM-RXN)
   no enzyme is linked to this step in the database
2. a (3R)-3-hydroxyacyl-CoA <=> a trans-2-enoyl-CoA + H2O (EC 4.2.1.119; RXN-7699)
   enzyme: 3R-hydroxyacyl-CoA dehydratase, encoded by AT1G76150.1; located in peroxisome; evidence: experimental, PMID 16982622
   enzyme: enoyl-CoA hydratase 2, encoded by AT5G60335.1, AT5G42890.1; evidence: computational
3. a 2-trans-4-cis-dienoyl-CoA + NADPH => a (3E)-alk-3-enoyl-CoA + NADP+ + H+ (EC 1.3.1.34; RXN-7835)
   no enzyme is linked to this step in the database
4. a (3E)-alk-3-enoyl-CoA => a trans-2-enoyl-CoA (EC 5.3.3.8; RXN-7836)
   enzyme: delta3, delta2-enoyl-CoA isomerase, encoded by AT4G14440.1, IBR10 (AT4G14430.1), AT1G65520.1; evidence: experimental, PMID 18657232
5. a trans-2-enoyl-CoA + H2O => a (3S)-3-hydroxyacyl-CoA (EC 4.2.1.17; ENOYL-COA-HYDRAT-RXN)
   enzyme: enoyl-CoA hydratase, encoded by AT5G20020.1, AT5G55190.1, AT5G20010.1; evidence: computational
   enzyme: enoyl-CoA hydratase, encoded by AIM1 (AT4G29010.1), AT3G06860.1; evidence: experimental, PMID 10521521
   follows step 2

Genes (11): ECH2, AT5G60335, SCP2, HCD1, IBR10, ECI1, RAN2, RAN3, AIM1, MFP2, RAN-1
